Organism: Staphylococcus aureus (strain N315)

Sub-pathway: 5-phospho-alpha-D-ribose 1-diphosphate from D-ribose 5-phosphate (route I)
Step 1 of 1: Ribose-phosphate pyrophosphokinase, gene prs (SA0458), UniProt P65237, EC 2.7.6.1
  D-ribose 5-phosphate + ATP = 5-phospho-alpha-D-ribose 1-diphosphate + AMP + H(+) [RHEA:15609]
  Cofactors: Mg(2+)
  Location: Cytoplasm
  Function: Involved in the biosynthesis of the central metabolite phospho-alpha-D-ribosyl-1-pyrophosphate (PRPP) via the transfer of pyrophosphoryl group from ATP to 1-hydroxyl of ribose-5-phosphate (Rib-5-P).
  Evidence for the pathway: by sequence model

Pathway: 5-phospho-alpha-D-ribose 1-diphosphate biosynthesis (metabolic intermediate biosynthesis) in Staphylococcus aureus (strain N315).
